# MLXIPL (MLX interacting protein like)

Organism: Homo sapiens
Source: CollecTRI2
Regulator class: DNA-binding transcription factor
Content: signed links from curated resources and from text mining of abstracts (ExTRI2); counts in brackets are statements of an increase or a decrease

Activated targets (45):
- SLC30A10 (solute carrier family 30 member 10): ExTRI2; PMID 38040719
- YAP1 (Yes1 associated transcriptional regulator): ExTRI2; PMID 37085901
- FAS (Fas cell surface death receptor): ExTRI2, SIGNOR, GEREDB (4 up, 0 down); PMID 15496471, 16800817, 20416398, 19252981, 25827716
- SLC9A3 (solute carrier family 9 member A3): ExTRI2; PMID 29669261
- KHK (ketohexokinase): ExTRI2, NTNU Curated (3 up, 0 down); PMID 23112875, 37049617, 28241431, 8089597, 37182789
- HGFAC (HGF activator): ExTRI2; PMID 36413406
- HIF1A (hypoxia inducible factor 1 subunit alpha): ExTRI2 (8 up, 0 down); PMID 24664750, 20375990, 34948094, 20551925
- FGF21 (fibroblast growth factor 21): ExTRI2, GEREDB, NTNU Curated (12 up, 0 down); PMID 19660458, 21829679, 28123933, 28241431, 25685689, 34769488, 29020627, 28385800 and 4 more
- AKT1 (AKT serine/threonine kinase 1): ExTRI2 (2 up, 0 down); PMID 29262643, 22546860
- PKLR (pyruvate kinase L/R): ExTRI2, NTNU Curated (20 up, 2 down); PMID 12087089, 19631660, 20382893, 16644726, 19406844, 17341548, 22338092, 23530060 and 16 more
- PNPLA3 (patatin like domain 3, 1-acylglycerol-3-phosphate O-acyltransferase): ExTRI2, NTNU Curated (3 up, 0 down); PMID 22338072, 21145868, 27180240
- NOX4 (NADPH oxidase 4): ExTRI2; PMID 34600826
- S100A6 (S100 calcium binding protein A6): ExTRI2 (2 up, 0 down); PMID 35899967
- GCGR (glucagon receptor): NTNU Curated; PMID 22198437
- G6PC1 (glucose-6-phosphatase catalytic subunit 1): ExTRI2 (6 up, 2 down); PMID 22214556, 26264689, 27669460, 32519798, 29262643, 33812059, 23207906, 32083759
- CYP8B1 (cytochrome P450 family 8 subfamily B member 1): ExTRI2; PMID 31102537
- BBC3 (BCL2 binding component 3): ExTRI2 (2 up, 0 down); PMID 34461288
- GYS2 (glycogen synthase 2): ExTRI2; PMID 37995884
- MYC (MYC proto-oncogene, bHLH transcription factor): ExTRI2 (6 up, 0 down); PMID 38042369
- ANGPTL3 (angiopoietin like 3): ExTRI2; PMID 30405056
- TXNIP (thioredoxin interacting protein): ExTRI2, TRRUST, NTNU Curated (24 up, 3 down); PMID 23803610, 19411249, 22382520, 24037087, 22194917, 22442301, 22338092, 36603341 and 16 more
- BAX (BCL2 associated X, apoptosis regulator): ExTRI2 (2 up, 0 down); PMID 34461288
- ACSL1 (acyl-CoA synthetase long chain family member 1): ExTRI2 (2 up, 0 down); PMID 36054206
- UCP1 (uncoupling protein 1): ExTRI2 (4 up, 0 down); PMID 29077876, 30405056, 35152269
- PVT1 (Pvt1 oncogene): ExTRI2 (2 up, 0 down); PMID 38042369
- PDGFC (platelet derived growth factor C): ExTRI2; PMID 27033449
- SCD (stearoyl-CoA desaturase): ExTRI2; PMID 33343508
- ELOVL6 (ELOVL fatty acid elongase 6): ExTRI2, SIGNOR (6 up, 0 down); PMID 27524233, 26808438, 32694809, 33343508, 16790840
- SLC2A2 (solute carrier family 2 member 2): ExTRI2; PMID 28241431, 31407220
- SLC2A5 (solute carrier family 2 member 5): ExTRI2 (11 up, 1 down); PMID 37049617, 29669261, 38192641, 28241431, 34443333, 36447485
- SREBF1 (sterol regulatory element binding transcription factor 1): ExTRI2; PMID 29335275
- GAA (alpha glucosidase): ExTRI2; PMID 37995884
- MT1B (metallothionein 1B): ExTRI2; PMID 33343508
- STBD1 (starch binding domain 1): ExTRI2 (2 up, 0 down); PMID 37995884
- FAM3B (FAM3 metabolism regulating signaling molecule B): ExTRI2 (2 up, 0 down); PMID 26123584
- ACACA (acetyl-CoA carboxylase alpha): ExTRI2, SIGNOR, NTNU Curated (7 up, 1 down); PMID 15496471, 20100709, 17716660, 20139635, 21453770, 26808438, 16885160, 19727214 and 4 more
- SLC2A1 (solute carrier family 2 member 1): ExTRI2; PMID 31407220
- VEGFA (vascular endothelial growth factor A): ExTRI2 (2 up, 0 down); PMID 24664750
- PPARG (peroxisome proliferator activated receptor gamma): ExTRI2, GEREDB (5 up, 0 down); PMID 18620774, 31392349, 26181104
- FASN (fatty acid synthase): ExTRI2, NTNU Curated (18 up, 3 down); PMID 17716660, 20100709, 22382520, 21453770, 26808438, 16885160, 15496471, 19727214 and 18 more
- TM6SF2 (transmembrane 6 superfamily member 2): ExTRI2; PMID 32083759
- RGS16 (regulator of G protein signaling 16): ExTRI2; PMID 26808438, 21357625
- KLK3 (kallikrein related peptidase 3): ExTRI2 (2 up, 0 down); PMID 24845031
- NR1H2 (nuclear receptor subfamily 1 group H member 2): ExTRI2; PMID 21157426
- ACSS2 (acyl-CoA synthetase short chain family member 2): ExTRI2; PMID 33343508

Repressed targets (21):
- ACOX1 (acyl-CoA oxidase 1): ExTRI2 (1 up, 3 down); PMID 23831548, 32583421
- ALDOB (aldolase, fructose-bisphosphate B): ExTRI2 (2 up, 1 down); PMID 28007970
- ARNT (aryl hydrocarbon receptor nuclear translocator): ExTRI2, NTNU Curated (0 up, 6 down); PMID 19833882
- CCND1 (cyclin D1): ExTRI2 (1 up, 1 down); PMID 35768405
- CPT1A (carnitine palmitoyltransferase 1A): ExTRI2 (0 up, 2 down); PMID 26808438, 32583421
- GCK (glucokinase): ExTRI2 (0 up, 4 down); PMID 37995884, 20934404, 22927645
- GCKR (glucokinase regulator): ExTRI2; PMID 26264689, 32519798
- INS (insulin): ExTRI2 (0 up, 3 down); PMID 20934404
- MAFA (MAF bZIP transcription factor A): ExTRI2 (0 up, 2 down); PMID 20934404
- NR2F2 (nuclear receptor subfamily 2 group F member 2): ExTRI2; PMID 18765640
- PDX1 (pancreatic and duodenal homeobox 1): ExTRI2 (0 up, 2 down); PMID 20934404
- PPARA (peroxisome proliferator activated receptor alpha): ExTRI2, GEREDB, NTNU Curated (0 up, 10 down); PMID 16936198, 21282101, 23831548, 32583421
- RUNX1 (RUNX family transcription factor 1): ExTRI2 (0 up, 2 down); PMID 27224916
- RUNX2 (RUNX family transcription factor 2): ExTRI2; PMID 32416328
- SIRT1 (sirtuin 1): ExTRI2 (0 up, 2 down); PMID 21836635, 25761756, 37770579
- SLC2A4 (solute carrier family 2 member 4): ExTRI2, NTNU Curated (1 up, 1 down); PMID 23831548, 35420480, 29069585
- SLC37A4 (solute carrier family 37 member 4): ExTRI2; PMID 26264689
- SMURF2 (SMAD specific E3 ubiquitin protein ligase 2): ExTRI2; PMID 35538534
- SREBF2 (sterol regulatory element binding transcription factor 2): ExTRI2; PMID 33538705
- TP53 (tumor protein p53): ExTRI2 (0 up, 2 down); PMID 19995986
- TUG1 (taurine up-regulated 1): ExTRI2; PMID 32467232

Targets with no sign in the literature, given a positive sign by the database's default rules (24):
- ACACB (acetyl-CoA carboxylase beta): ExTRI2; PMID 24034627
- ACLY (ATP citrate lyase): ExTRI2; PMID 26808438
- AGRP (agouti related neuropeptide): ExTRI2; PMID 17974626
- AKR1A1 (aldo-keto reductase family 1 member A1): ExTRI2; PMID 25761756
- AKT2 (AKT serine/threonine kinase 2): ExTRI2; PMID 33027655
- ANGPTL8 (angiopoietin like 8): ExTRI2; PMID 27919710
- AR (androgen receptor): ExTRI2; PMID 24845031
- COL2A1 (collagen type II alpha 1 chain): ExTRI2; PMID 21453770
- CREBBP (CREB binding lysine acetyltransferase): GEREDB; PMID 19631660
- ENO1 (enolase 1): ExTRI2; PMID 26808438
- GNPAT (glyceronephosphate O-acyltransferase): ExTRI2; PMID 37611830
- GPAM (glycerol-3-phosphate acyltransferase, mitochondrial): ExTRI2; PMID 19727214
- GPD1 (glycerol-3-phosphate dehydrogenase 1): ExTRI2; PMID 26808438
- KLF10 (KLF transcription factor 10): NTNU Curated; PMID 21856285
- MDH1 (malate dehydrogenase 1): ExTRI2; PMID 26808438
- ME1 (malic enzyme 1): ExTRI2; PMID 26808438
- MID1IP1 (MID1 interacting protein 1): ExTRI2; PMID 32316188, 18556348
- MSTN (myostatin): ExTRI2; PMID 24451368
- PCSK9 (proprotein convertase subtilisin/kexin type 9): ExTRI2; PMID 33535788, 34019847
- PDHA1 (pyruvate dehydrogenase E1 subunit alpha 1): ExTRI2; PMID 26808438
- PHF2 (PHD finger protein 2): ExTRI2; PMID 29844386
- RETSAT (retinol saturase): ExTRI2; PMID 28855500
- TKFC (triokinase and FMN cyclase): ExTRI2; PMID 37049617
- UGT1A1 (UDP glucuronosyltransferase family 1 member A1): ExTRI2; PMID 25663682
